Role of GSTP1-1 in JNK signaling pathway
Glutathione transferases: substrates, inihibitors and pro-drugs in cancer and neurodegenerative diseases. Nerino Allocati, et al. Oncogenesis. 2018 Jan;7(1):8. PMC5833873, F4

Monomeric GSTP1 protects tumoral cells from apoptosis by inhibition of the JNK signaling pathway through the formation of a GSTP1-JNK-cJun complex that hampers c-Jun phosphorilation. Under stress conditions, GSTP1 may dissociate from the complex and dimerize, thus enabling JNK to phosphorilate c-Jun. This event may also be triggered by the GST inhibitor NBDHEX which binds GSTP1 and induces its release from the complex
